MAP3K12 (mitogen-activated protein kinase kinase kinase 12)
Signalling relations curated in SPIKE. Organism: Homo sapiens.

- Member of: MLKs (family)
- Upstream: MIR17 inhibits (-) MAP3K12. Luciferase activity assay [Beveridge 2009, PMID 19666108]
- Upstream: MIR20A inhibits (-) MAP3K12. Luciferase activity assay [Beveridge 2009, PMID 19666108]
- Interacts with: FTL (IP) [PMID 16169070]; TSC22D1 (IP) [PMID 16169070]; RPL18A (IP) [PMID 16169070]; RGS1 (IP) [PMID 16169070]; FRA10AC1 (IP) [PMID 16169070]